A biochemical reaction

Equation
Hydroxymethylbilane <=> Uroporphyrinogen III + H2O

Compounds
H2O (C00001, H2O)
Hydroxymethylbilane (C01024, C40H46N4O17)
Uroporphyrinogen III (C01051, C40H44N4O16)

Substrate-product pairs
Hydroxymethylbilane / Uroporphyrinogen III (RC01861)

Pathways
Porphyrin metabolism (map00860)
Metabolic pathways (map01100)
Biosynthesis of secondary metabolites (map01110)
Microbial metabolism in diverse environments (map01120)
Biosynthesis of cofactors (map01240)

Modules
Heme biosynthesis, plants and bacteria, glutamate => heme (M00121)
Siroheme biosynthesis, glutamyl-tRNA => siroheme (M00846)
Heme biosynthesis, animals and fungi, glycine => heme (M00868)
Heme biosynthesis, bacteria, glutamyl-tRNA => coproporphyrin III => heme (M00926)

This reaction is hydroxymethylbilane hydro-lyase(cyclizing).
KEGG reaction R03165

Enzymes
uroporphyrinogen-III synthase (EC 4.2.1.75)

Orthologs
uroporphyrinogen-III synthase (hemD, UROS, K01719): human UROS; budding yeast HEM4; Arabidopsis HEMD; E. coli hemD
uroporphyrinogen III methyltransferase / synthase (cobA-hemD, K13542)
uroporphyrinogen III methyltransferase / synthase (hemDX, K13543)

Cross-references
RHEA: 18968
